xenovulene biosynthetic gene cluster (FunBGCs FBGC00130)

Organism: Sarocladium sp. 'schorii'
Core enzymes: NR-PKS, TC (AsR6)

Genes, in cluster order
- asL7 (AWM95783.1): ABC transporter AsL7
- asL6 (AWM95784.1): FAD-dependent monooxygenase AsL6
- asL5 (AWM95785.1): short-chain dehydrogenase/reductase AsL5
- asL4 (AWM95786.1): FAD-dependent monooxygenase AsL4
- asL3 (AWM95787.1): 2OG-Fe(II)-dependent dioxygenase AsL3
- asL2 (AWM95788.1): hypothetical protein AsL2
- asL1 (AWM95796.1): FAD-dependent monooxygenase AsL1
- aspks1 (AWM95789.1): polyketide synthase AsPKS1
- asR1 (AWM95790.1): major facilitator superfamily transporter AsR1
- asR2 (AWM95791.1): cytochrome P450 monooxygenase AsR2
- asR3 (AWM95792.1): transcription factor AsR3
- asR4 (AWM95793.1): transcription factor AsR4
- asR5 (AWM95794.1): hetero-Diels Alderase AsR5
- asR6 (AWM95795.1): terpene synthase AsR6

References: PMID 29773797, doi:10.1038/s41467-018-04364-9